Pathway: tricarboxylic acid cycle
Organism: Escherichia coli O157:H7 (strain EC4115 / EHEC)

Class: Carbohydrate metabolism

Sub-pathway: oxaloacetate from (S)-malate (quinone route)
Step 1 of 1: Probable malate:quinone oxidoreductase, gene mqo (ECH74115_3348), UniProt B5YX02, EC 1.1.5.4
  (S)-malate + a quinone = a quinol + oxaloacetate [RHEA:46012]
  Cofactors: FAD
  Evidence for the pathway: by sequence model

Sub-pathway: succinate from succinyl-CoA (ligase route)
Step 1 of 1: Succinate--CoA ligase [ADP-forming] subunit beta, gene sucC (ECH74115_0820), UniProt B5YQR7, EC 6.2.1.5
  succinyl-CoA + ADP + phosphate => succinate + ATP + CoA [RHEA:17661]
  succinyl-CoA + GDP + phosphate => GTP + succinate + CoA [RHEA:22120]
  Cofactors: Mg(2+)
  Evidence for the pathway: by sequence model
